Text mining of the figure suggests these Homo sapiens genes: TPMT, GMPS, TIMP2

Caption: . Metabolism of 6-thiopurine: 1) therapeutic pathway forming dTGTP, a dGTP mimic, which incorporates into DNA resulting in apoptosis, and 2) the excretion pathway allowing for the removal of 6-thiopurine and its biosynthetic metabolites.
Paper: Efforts in redesigning the antileukemic drug 6-thiopurine: decreasing toxic side effects while maintaining efficacy †Electronic supplementary information (ESI) available. See DOI: 10.1039/c8md00463c . Arnaldo X. Torres Hernandez, et al. Medchemcomm. 2019 Jan 1;10(1):169-179. PMC6350761, Fig. 1
Pathway figure: Efforts in redesigning the antileukemic drug 6-thiopurine: decreasing toxic side effects while maintaining efficacy †Electronic supplementary information (ESI) available. See DOI: 10.1039/c8md00463c
